NDN: innate immunity interactions
Curated in InnateDB. Organism: Homo sapiens.

- NDN interacts with IL1A (physical association). two hybrid, PMID 12913118; anti bait coimmunoprecipitation, osteoblastoma cell, PMID 12913118; anti tag coimmunoprecipitation, osteoblastoma cell, PMID 12913118; affinity chromatography technology, PMID 12913118